ZMYM6: innate immunity interactions
Curated in InnateDB. Organism: Homo sapiens.

- ZNF707 interacts with ZMYM6 (physical association). anti tag coimmunoprecipitation, epithelial cell, embryonic kidney cell line, PMID 26186194